EXO1: pathway-derived functional interactions
Reactome functional interaction network. Organism: Homo sapiens.

- EXO1 acts on [catalysis, same complex, shared input] RPA1, RPA2, RPA3.
- EXO1 acts on [catalysis] TP53.
- EXO1 is acted on by [catalysis, shared input] BLM, RMI1, RMI2, TOP3A.
- EXO1 is acted on by [catalysis] EME1, ERCC1, ERCC4, GEN1, MUS81, RTEL1, SLX1A, SLX4, SPIDR.
- EXO1 is acted on by [expression control] CREB1, SP1, SP3.
- EXO1 is functionally linked, without direction, to [same complex, same reaction, shared input] FIGNL1, FIRRM.
- EXO1 is functionally linked, without direction, to [same complex, shared input] ATM, ATR, ATRIP, BARD1, BRCA1, BRCA2, BRIP1, CHEK1, CLSPN, HUS1, KAT5, MLH1, MRE11, MSH2, MSH3, MSH6, NBN, PALB2, PCNA, PMS2, RAD1, RAD17, RAD50, RAD51, RAD51AP1, RAD51B, RAD51C, RAD51D, RAD52, RAD9A, RAD9B, RBBP8, RFC2, RFC3, RFC4, RFC5, RHNO1, SEM1, TIMELESS, TIPIN, TOPBP1, XRCC2, XRCC3.
- EXO1 is functionally linked, without direction, to [shared input] DNA2, WRN.